Relations of Homo sapiens L-cysteinylglycine in Recon X, through Pathway Commons
These relations were computed from reaction records, so a cited paper may support only one of the underlying steps.

L-cysteinylglycine is produced from L-alanine [PMID 7892271]; glutathionate(1-) [PMID 1968061, 3511062, 7892271].
L-cysteinylglycine is used to produce L-alanine [PMID 7892271]; L-cysteine [PMID 6126478, 12675513]; glutathionate(1-) [PMID 1968061, 3511062, 7892271]; glycine [PMID 6126478, 12675513].
L-cysteinylglycine reacts with L-glutamate(1-) [PMID 1968061, 3511062].